Relations of Homo sapiens LINC01389 in Comparative Toxicogenomics Database, through Pathway Commons

LINC01389 is affected by Lactic Acid [PMID 30851411]; aristolochic acid A [PMID 33212167].